One subsystem of OptFlux repository model AraGEM, a genome-scale metabolic model of Arabidopsis thaliana: 2 reactions and 1 gene.

1. DICARBOXYLATE TRANSPORT
   2-Oxoglutarate_c [cytosol] <-> 2-Oxoglutarate_p [plastid]
   Genes: DIT2.1

2. TCX4
   2-Oxoglutarate_c [cytosol] <-> 2-Oxoglutarate_x [peroxisome]

Subsystem: alpha-ketoglutarate translocator